Reaction: O2 + Reduced flavoprotein + Fatty acid <-> H2O + Oxidized flavoprotein + alpha-Hydroxy fatty acid (SABIO-RK)
Pathways: Fatty acid metabolism
KEGG Reaction: R04121